MNXR132539: type 1 galactoside alpha-(1,2)-fucosyltransferase

Reaction: GDP + 3 H(+) + methyl-2-alpha-L-fucopyranosyl-beta-D-galactoside = GDP-L-fucose + methyl beta-D-galactoside
Mass and charge balanced.
Compounds:
- GDP (MNXM1103285; chebi:58189), C10H12N5O11P2, charge -3, SMILES NC1=NC2=C(N=CN2[C@@H]2O[C@H](COP(=O)([O-])OP(=O)([O-])[O-])[C@@H](O)[C@H]2O)C(=O)N1
- H(+) (MNXM1; mnx:PROTON), H, charge 1, SMILES [H+]
- methyl-2-alpha-L-fucopyranosyl-beta-D-galactoside (MNXM4042; chebi:17512), C13H24O10, charge 0, SMILES CO[C@@H]1O[C@H](CO)[C@H](O)[C@H](O)[C@H]1O[C@@H]1O[C@@H](C)[C@@H](O)[C@@H](O)[C@@H]1O
- GDP-L-fucose (MNXM1364175; chebi:17009), C16H25N5O15P2, charge 0, SMILES C[C@@H]1OC(OP(=O)(O)OP(=O)(O)OC[C@H]2O[C@@H](N3C=NC4=C3N=C(N)NC4=O)[C@H](O)[C@@H]2O)[C@@H](O)[C@H](O)[C@@H]1O
- methyl beta-D-galactoside (MNXM3304; chebi:17540), C7H14O6, charge 0, SMILES CO[C@@H]1O[C@H](CO)[C@H](O)[C@H](O)[C@H]1O
EC numbers: 2.4.1.69 (type 1 galactoside alpha-(1,2)-fucosyltransferase)

The same reaction in each source database:
- SABIO-RK 14010: GDP-L-fucose + Methyl beta-D-galactoside = GDP + Methyl-2-alpha-L-fucopyranosyl-beta-D-galactoside
